microRNA: hsa-miR-5590-5p
Species: Homo sapiens
Database: miRTarBase
Content: experimentally tested microRNA to target interactions; genes are those of the organism named

Weak evidence from HITS-CLIP, PMID 19536157 (3):
C1RL, HNF4A, SERP1

Weak evidence from HITS-CLIP, PMID 21572407 (1):
NWD1

Weak evidence from HITS-CLIP, PMID 23313552 (4):
- NR4A3 (nuclear receptor subfamily 4 group A member 3)
- PCGF5 (polycomb group ring finger 5)
- TRPM7 (transient receptor potential cation channel subfamily M member 7)
- VMA12 (vacuolar ATPase assembly factor VMA12)

Weak evidence from HITS-CLIP, PMID 23824327 (20):
RFX1, GPR26, NDUFB5, ST8SIA4, RRAGC, KCNK5, TIMM8B, MVK, PRDM10, TRPS1, SP1, ZNF274, CUBN, EBF1, MICAL2, SOX4, HMOX1, RBMXL1, IPO9, SERPINA3

Weak evidence from HITS-CLIP, PMID 24906430 (1):
- RAB7A (RAB7A, member RAS oncogene family)

Weak evidence from HITS-CLIP, PMID 27418678 (1):
SP110

Weak evidence from PAR-CLIP, HITS-CLIP, PMID 21572407 (1):
- DBN1 (drebrin 1)

Weak evidence from PAR-CLIP, PMID 20371350 (4):
- BRPF3 (bromodomain and PHD finger containing 3)
- LRRC58 (leucine rich repeat containing 58)
- HSP90AA1 (heat shock protein 90 alpha family class A member 1)
- NR3C1 (nuclear receptor subfamily 3 group C member 1)

Weak evidence from PAR-CLIP, PMID 21572407 (6):
PPP1CB, FRAT2, PIP4K2C, ZNF138, MYLIP, VLDLR

Weak evidence from PAR-CLIP, PMID 22012620 (6):
ADCY7, AFF4, GGCX, MCM4, RNF6, TCN2

Weak evidence from PAR-CLIP, PMID 22291592 (3):
GLCCI1, PITPNM3, TMEM81

Weak evidence from PAR-CLIP, PMID 23446348 (10):
- CD38 (CD38 molecule)
- WDR72 (WD repeat domain 72)
- CHRM3 (cholinergic receptor muscarinic 3)
- ZC3H12C (zinc finger CCCH-type containing 12C)
- SBNO1 (strawberry notch homolog 1)
- CTC1 (CST telomere replication complex component 1)
- GDPD1 (glycerophosphodiester phosphodiesterase domain containing 1)
- NOM1 (nucleolar protein with MIF4G domain 1)
- ABCG8 (ATP binding cassette subfamily G member 8)
- ARHGAP42 (Rho GTPase activating protein 42)

Weak evidence from PAR-CLIP, PMID 23592263 (6):
- EEF1A1 (eukaryotic translation elongation factor 1 alpha 1)
- ENDOD1 (endonuclease domain containing 1)
- RAB6C (RAB6C, member RAS oncogene family)
- SNRPE (small nuclear ribonucleoprotein polypeptide E)
- VMP1 (vacuole membrane protein 1)
- WAC (WW domain containing adaptor with coiled-coil)

Weak evidence from PAR-CLIP, PMID 24398324 (3):
- CAPZA1 (capping actin protein of muscle Z-line subunit alpha 1)
- DENND4C (DENN domain containing 4C)
- SVOP (SV2 related protein)

Weak evidence from PAR-CLIP, PMID 27292025 (2):
- SALL1 (spalt like transcription factor 1)
- CALM2 (calmodulin 2)
